KNU regulon
Arabidopsis thaliana, ATRM (Arabidopsis Transcriptional Regulatory Map)

Regulator gene: AT5G14010, C2H2 and C2HC zinc fingers superfamily protein

Repressed targets (1):
- WUS (AT2G17950), Homeodomain-like superfamily protein: PMID 20409275
